MNXR144852: Mannose-(inositol-P)2-ceramide, ceramide-3 (26C) phospholipase C

Reaction: mannose-(inositol-P)2-ceramide, ceramide-3 (26C), yeast-specific (MNXM12207) + 100 H2O (WATER) = 100 Mannose inositol P 2 (MNXM5816) + 100 N-(2-hydroxyhexacosanyl)-(4R)-hydroxysphinganine (MNXM63157)
Not balanced or not checked.

The same reaction in each source database:
- ModelSEED rxn13352 (Mannose-(inositol-P)2-ceramide, ceramide-3 (26C) phospholipase C; MIP2C326PLC_SC): H2O + 0.01 mannose-(inositol-P)2-ceramide, ceramide-3 (26C), yeast-specific = H+ + Ceramide-3 Phytosphingosine:n-C26:0OH) + Mannose-(inositol-P)2
